Source: MiMeDB, the Microbial Metabolites Database

Reactions (main precursor => main product)
NAD => Hydrogen Ion; enzyme: Enoyl-[acyl-carrier-protein] reductase [NADH]; found in 145 microbes, among them Burkholderia cenocepacia, Yersinia enterocolitica, Shewanella sp. W3-18-1, Shewanella amazonensis, Psychromonas ingrahamii, Burkholderia mallei, Shewanella baltica, Burkholderia pseudomallei, Shewanella loihica, Burkholderia vietnamiensis, Aeromonas salmonicida, Yersinia pestis, Shewanella putrefaciens, Vibrio cholerae, Flavobacterium johnsoniae, Pseudomonas putida, Flavobacterium psychrophilum, Pseudomonas aeruginosa, Marinomonas sp. MWYL1, pseudotuberculosis, Serratia proteamaculans, Shewanella pealeana, Burkholderia multivorans, burnetii, Shewanella woodyi, Burkholderia ambifaria, Opitutus terrae, Xanthomonas oryzae, Burkholderia phytofirmans, tasmaniensis, Vibrio fischeri, Aliivibrio salmonicida, Coxiella burnetii, Shewanella piezotolerans, Pseudomonas fluorescens, Tolumonas auensis, Edwardsiella ictaluri, Teredinibacter turnerae, Variovorax paradoxus, Mycobacterium avium, Helicobacter pylori, Aquifex aeolicus, Mycobacterium bovis, Escherichia coli, Shigella flexneri, Salmonella enterica, Mycobacterium smegmatis, Haemophilus influenzae, Bacillus subtilis, Buchnera aphidicola, Sinorhizobium meliloti, Synechocystis sp. PCC 6803, Mycobacterium tuberculosis, Nostoc sp. PCC 7120, Shewanella frigidimarina, Cytophaga hutchinsonii, Shewanella denitrificans, Burkholderia xenovorans, Pseudoalteromonas atlantica, Methylobacillus flagellatus, Chromohalobacter salexigens, Rickettsia bellii, Saccharophagus degradans, Burkholderia thailandensis, Burkholderia sp. 383, Xanthomonas campestris, Pseudoalteromonas haloplanktis, psychrerythraea, Rickettsia felis, Idiomarina loihiensis, Rickettsia typhi, Photobacterium profundum, Vibrio vulnificus, Bacillus cereus, Enterococcus faecalis, Xylella fastidiosa, Vibrio parahaemolyticus, Shewanella oneidensis, Xanthomonas citri, Rickettsia conorii, Streptomyces avermitilis, Neisseria meningitidis, Rickettsia prowazekii, Aspergillus nidulans, Fusarium graminearum, Dothistroma septosporum, Saccharomyces cerevisiae, Yarrowia lipolytica, Candida albicans, Aspergillus oryzae, Aspergillus parasiticus, Bipolaris zeicola, Schizosaccharomyces pombe; source RHEA
NADP(+) => Hydrogen Ion; enzyme: 3-oxoacyl-[acyl-carrier-protein] reductase MabA; found in 55 microbes, among them Mycobacterium avium, Pseudomonas aeruginosa, Aquifex aeolicus, Staphylococcus aureus, Salmonella enterica, Mycobacterium bovis, Escherichia coli, Shigella flexneri, Chlamydia trachomatis, Haemophilus influenzae, Rickettsia prowazekii, Bacillus subtilis, Vibrio harveyi, Buchnera aphidicola, Aggregatibacter actinomycetemcomitans, Mycobacterium smegmatis, Synechocystis sp. PCC 6803, Mycobacterium tuberculosis, Rickettsia bellii, Rickettsia felis, Staphylococcus epidermidis, Rickettsia typhi, Rickettsia conorii, Vibrio cholerae, Chlamydia muridarum, Thermotoga maritima, Chlamydia pneumoniae, Dothistroma septosporum, Candida parapsilosis, Fusarium graminearum, Schizosaccharomyces pombe, Penicillium griseofulvum, Saccharomyces cerevisiae, Candida albicans, Aspergillus nidulans, Aspergillus oryzae, Lachancea kluyveri, Aspergillus parasiticus; source RHEA
Malonyl-CoA => S-Adenosylhomocysteine; enzyme: Lovastatin nonaketide synthase, enoyl reductase component lovC; found in 5 microbes, among them Aspergillus terreus, Monascus pilosus; source RHEA
Malonyl-CoA => S-Adenosylhomocysteine; enzyme: Trans-enoyl reductase bet3; found in 4 microbes, among them Neocamarosporium betae, Parastagonospora nodorum; source RHEA
Malonyl-CoA => Water; enzyme: Compactin nonaketide synthase, polyketide synthase component; found in 2 microbes, among them Penicillium citrinum; source RHEA
Glycine => 5'-Deoxyadenosine; enzyme: Putative glycyl-radical enzyme activating enzyme MJ1227; found in 25 microbes, among them Methanocaldococcus jannaschii, Clostridioides difficile, Desulfovibrio desulfuricans, Clostridium difficile, Bilophila wadsworthia, Thauera aromatica, Escherichia coli, Haemophilus influenzae, Desulfovibrio alaskensis, Clostridium scatologenes, Desulfovibrio vulgaris, Salmonella enterica, Pasteurella multocida, Vibrio cholerae, Escherichia virus T4; source RHEA

Reaction type: Reduction; Synthesis